Organism: Schizosaccharomyces pombe
Source: Phospho.ELM

Substrates and sites (1):
- dis2 (type 1 serine/threonine-protein phosphatase catalytic subunit Dis2): T316 YQGSSQNWHMTPPRKNKTGNS; PMID 7957097

Kinase or kinase group: CDK group
